copper transport II

Organisms with evidence: Populus trichocarpa, Arabidopsis thaliana
Source: PlantCyc 17.0

Steps:
1. Cu2+ [in] + ATP [in] + H2O [in] => Cu2+ [out] + ADP [in] + phosphate [in] + H+ [in] (EC 7.2.2.9; TRANS-RXN-178)
   enzyme: Cu-ATPase [Arabidopsis thaliana], encoded by HMA1; evidence: PMID 16282320. Note: A metal transporting P1b-type ATPases family called HMA1 was identified using a proteomic approach on chloroplast envelopes from Arabidopsis leaves. A reverse transcription was performed on mRNA from leaves. The cDNA was expressed in yeast. The expression was in mainly in green tissues and it was localized to the chloroplast envelope
   enzyme: copper-transporting ATPase [Arabidopsis thaliana], encoded by HMA5; evidence: PMID 18701674. Note: A cDNA clone was isolated from Araidopsis by (RT) PCR and was shown to encode a protein of 995 amino acids. This was called HMA5 and has all the mian signatures of P-type ATPases with 8 transmembrane domains, two amino terminal metal-binding domains and a ion transduction motif. This protein is mainly expressed in roots and flowers
   enzyme: copper-transporting ATPase [Arabidopsis thaliana], encoded by AT4G33520; located in chloroplast membrane; evidence: PMID 9188794, 12782727, 15772282. Note: Copper is an essential nutrient for electron transport processes, but also very toxic when present in excess, necessitating precise delivery systems. The chloroplast is a major sink for Cu in plants because Cu is an important cofactor for the photosynthetic electron transport. Plastocyanin, a blue copper protein that is one of the most abundant proteins in the thylakoid lumen, catalyzes electron transfer between the cytochrome b6f complex and photosystem I. A cDNA clone was isolated from Arabidopsis thaliana and found to encode a metal transporting P type ATPase. The gene was named PAA1 (P-type ATPase of Arabidopsis), and was the first metal transporting ATPase isolated and characterized from higher plants. In subsequent work the protein was found to be a critical component of a Cu transport system in chloroplasts. The exact nature of the protein was understood after a related protein,PAA2, has also been characterized. Although both PAA1 and PAA2 are localized in the chloroplast, they are found in different sub-cellular locations and work in tandem. PAA1 is located in the chloroplast membrane and transport Cu2+ from the cytoplasm into the chloroplast stroma, while PAA2 is located in the thylakoid membranes and transports the copper from the stroma into the thylakoid.
   enzyme: Cu transporting P-type ATPase [Arabidopsis thaliana], encoded by PAA2; evidence: PMID 15772282. Note: Copper is an essential nutrient for electron transport processes, but also very toxic when present in excess, necessitating precise delivery systems. The chloroplast is a major sink for Cu in plants because Cu is an important cofactor for the photosynthetic electron transport. Plastocyanin, a blue copper protein that is one of the most abundant proteins in the thylakoid lumen, catalyzes electron transfer between the cytochrome b6f complex and photosystem I. A mutant allele PAA2 was isolated from Arabidopsis thaliana and found to encode a copper transporting P-type ATPase. The amino acid sequence is very similar to the PAA1 protein. Although both PAA1 and PAA2 are localized in the chloroplast, they are found in different sub-cellular locations and work in tandem. PAA1 is located in the chloroplast membrane and transport Cu2+ from the cytoplasm into the chloroplast stroma, while PAA2 is located in the thylakoid membranes and transports the copper from the stroma into the thylakoid.
   enzyme: copper P1B-ATPase [Glycine max], encoded by HMA8; evidence: PMID 17169574. Note: A protein was identified in chloroplast and thylakoid membrane preparations isolated from soybean cell suspensions. It was found to be a homologue to cyanobacterial PacS and At HMA8 transporters. Antibodies were used to identify the subcellular localization of this to protein to chloroplast organelle. this protein was called GmHMA8 transporter and was involved in copper transport

Genes (5): HMA1, HMA5, AT4G33520, PAA2, HMA8

Identifier: PWY-6137
Pathway class: Transport
References: PMID 21420720, 20563887, 19955078, 18701674

Summary:
Copper is an important element that particpates in a number of enzymatic reactions; in photorespiration, elctron transport, in ethylene signalling and many other metabolic processes that have copper containing enzymes catalyzing various reactions [PMID 18701674]. A number P-Type ATPases have been characterized in plant species that regulate Cu2+. The Cu2+ homeostasis has been studied in different organs of Arabidopsis thaliana, and the Cu2+ regulation in shoots is shown in copper transport I. In the above copper transport II, the Cu2+ accumulation, tolerance and avoidance of toxicity that occurs in roots of Arabidopsis thaliana is known to be distinct from copper transport I. Attempts to breed Cu2+ tolerant varietes has been taken up and the genetic mechanism underlying Cu2+ regulation understood so that it can be transferred to commericially important plants, in addition to being used in land reclaimation projects of areas that have become contaminated due to high concentrations of heavy metals [PMID 18701674].
